Relations of Homo sapiens arachidonoyl-CoA(4-) in HumanCyc, through Pathway Commons
Pathway Commons derived these pairs by rule from the database's reactions. Any PMIDs belong to those reactions, and may not test the pair.

arachidonoyl-CoA(4-) is used to produce cholesteryl arachidonate.
arachidonoyl-CoA(4-) reacts with cholesterol [PMID 2760547, 7822296, 9242919].